PCK1 (Homo sapiens): relations recorded in PathBank
Pathway Commons derived these pairs by rule from the database's reactions. Any PMIDs belong to those reactions, and may not test the pair.

PCK1 catalyses a step that follows the step catalysed by ACLY [PMID 1371749, 2295639, 2981716, 8325643, 11851336, 13438893 and 10 more]; GOT1 [PMID 2225456, 2241899, 2981716, 6930651, 7460273, 8325643 and 6 more]; GOT2; GUK1; NANS; NME6.
PCK1 catalyses a step that precedes the step catalysed by CA1; GOT1; GOT2; GUCY1A1; GUCY1A2; GUCY1B1; GUCY1B2; GUK1; ITPA; NANS [PMID 2981716, 8325643, 10749855, 11851336, 13438893, 17211624 and 2 more]; NME6 [PMID 8325643, 8967971, 10585400, 17211624, 17888579, 17888580]; QPRT.